One subsystem of iECIAI1_1343, a genome-scale metabolic model of Escherichia coli IAI1: 248 reactions and 26 genes (part 1 of 2).
The model file names no subsystems; reactions are grouped by the subsystem or pathway that their identifiers have in BiGG, VMH, KEGG or MetaCyc, so a group may be only a fragment of its pathway.

1. Glycerophosphodiester phosphodiesterase (Glycerophosphocholine), EC 3.1.4.46, 3.1.4.2
   Sn-Glycero-3-phosphocholine + H2O -> Choline C5H14NO + Glycerol 3-phosphate + H+  (cytosol)
   Genes: ugpQ

2. Acyl-phosphate:glycerol-3-phosphate acyltransferase (C12:0)
   Dodecanoly-phosphate (n-C12:0) + Glycerol 3-phosphate -> 1-dodecanoyl-sn-glycerol 3-phosphate + H+ + Phosphate  (cytosol)
   Genes: plsY

3. 1-tetradecanoyl-sn-glycerol 3-phosphate O-acyltransferase (n-C12:0), EC 2.3.1.51
   1-dodecanoyl-sn-glycerol 3-phosphate + Dodecanoyl-ACP (n-C12:0ACP) -> Acyl carrier protein + 1,2-didodecanoyl-sn-glycerol 3-phosphate  (cytosol)
   Genes: plsC

4. CDP-diacylglycerol synthetase (n-C12:0), EC 2.7.7.41
   CTP C9H12N3O14P3 + H+ + 1,2-didodecanoyl-sn-glycerol 3-phosphate -> CDP-1,2-didodecanoylglycerol + Diphosphate  (cytosol)
   Genes: cdsA

5. CDP-Diacylglycerol pyrophostatase (n-C12:0), EC 3.6.1.26
   CDP-1,2-didodecanoylglycerol + H2O -> CMP C9H12N3O8P + 2 H+ + 1,2-didodecanoyl-sn-glycerol 3-phosphate  (cytosol)
   Genes: cdh

6. Phosphatidate phosphatase (n-C12:0)
   H2O + 1,2-didodecanoyl-sn-glycerol 3-phosphate -> 1,2-Diacyl-sn-glycerol (didodecanoyl, n-C12:0) + Phosphate  (cytosol)
   Genes: pgpB

7. Diacylglycerol kinase (n-C12:0)
   1,2-Diacyl-sn-glycerol (didodecanoyl, n-C12:0) + ATP C10H12N5O13P3 -> ADP C10H12N5O10P2 + H+ + 1,2-didodecanoyl-sn-glycerol 3-phosphate  (cytosol)
   Genes: dgkA

8. Phosphatidylserine syntase (n-C12:0), EC 2.7.8.8
   CDP-1,2-didodecanoylglycerol + L-Serine -> CMP C9H12N3O8P + H+ + Phosphatidylserine (didodecanoyl, n-C12:0)  (cytosol)
   Genes: pssA

9. Phosphatidylserine decarboxylase (n-C12:0), EC 4.1.1.65
   H+ + Phosphatidylserine (didodecanoyl, n-C12:0) -> CO2 + Phosphatidylethanolamine (didodecanoyl, n-C12:0)  (cytosol)
   Genes: psd

10. Phosphatidylglycerol synthase (n-C12:0), EC 2.7.8.5
   CDP-1,2-didodecanoylglycerol + Glycerol 3-phosphate -> CMP C9H12N3O8P + H+ + Phosphatidylglycerophosphate (didodecanoyl, n-C12:0)  (cytosol)
   Genes: pgsA

11. Phosphatidylglycerol phosphate phosphatase (n-C14:0), EC 3.1.3.27
   H2O + Phosphatidylglycerophosphate (didodecanoyl, n-C12:0) -> Phosphatidylglycerol (didodecanoyl, n-C12:0) + Phosphate  (cytosol)
   Genes: pgpB or pgpA

12. Lysophospholipase L2 (acyltransferase, 2-acyl-glycerophosphoethanolamine, n-C12:0)
   2-Acyl-sn-glycero-3-phosphoethanolamine (n-C12:0) + Phosphatidylglycerol (didodecanoyl, n-C12:0) -> Acyl phosphatidylglycerol (n-C12:0) + Sn-Glycero-3-phosphoethanolamine  (cytosol)
   Genes: pldB

13. Glycerophosphodiester phosphodiesterase (Glycerophosphoethanolamine), EC 3.1.4.46, 3.1.4.2
   Sn-Glycero-3-phosphoethanolamine + H2O -> Ethanolamine + Glycerol 3-phosphate + H+  (cytosol)
   Genes: ugpQ

14. Acyl-phosphate:glycerol-3-phosphate acyltransferase (C14:0)
   Glycerol 3-phosphate + Tetradecanoyl-phosphate (n-C14:0) -> 1-tetradecanoyl-sn-glycerol 3-phosphate + H+ + Phosphate  (cytosol)
   Genes: plsY

15. 1-tetradecanoyl-sn-glycerol 3-phosphate O-acyltransferase (n-C14:0), EC 2.3.1.51
   1-tetradecanoyl-sn-glycerol 3-phosphate + Myristoyl-ACP (n-C14:0ACP) -> Acyl carrier protein + 1,2-ditetradecanoyl-sn-glycerol 3-phosphate  (cytosol)
   Genes: plsC

16. CDP-diacylglycerol synthetase (n-C14:0), EC 2.7.7.41
   CTP C9H12N3O14P3 + H+ + 1,2-ditetradecanoyl-sn-glycerol 3-phosphate -> CDP-1,2-ditetradecanoylglycerol + Diphosphate  (cytosol)
   Genes: cdsA

17. CDP-Diacylglycerol pyrophostatase (n-C14:0), EC 3.6.1.26
   CDP-1,2-ditetradecanoylglycerol + H2O -> CMP C9H12N3O8P + 2 H+ + 1,2-ditetradecanoyl-sn-glycerol 3-phosphate  (cytosol)
   Genes: cdh

18. Phosphatidate phosphatase (n-C14:0)
   H2O + 1,2-ditetradecanoyl-sn-glycerol 3-phosphate -> 1,2-Diacyl-sn-glycerol (ditetradecanoyl, n-C14:0) + Phosphate  (cytosol)
   Genes: pgpB

19. Diacylglycerol kinase (n-C14:0)
   1,2-Diacyl-sn-glycerol (ditetradecanoyl, n-C14:0) + ATP C10H12N5O13P3 -> ADP C10H12N5O10P2 + H+ + 1,2-ditetradecanoyl-sn-glycerol 3-phosphate  (cytosol)
   Genes: dgkA

20. Phosphatidylserine syntase (n-C14:0)
   CDP-1,2-ditetradecanoylglycerol + L-Serine -> CMP C9H12N3O8P + H+ + Phosphatidylserine (ditetradecanoyl, n-C14:0)  (cytosol)
   Genes: pssA

21. Phosphatidylserine decarboxylase (n-C14:0)
   H+ + Phosphatidylserine (ditetradecanoyl, n-C14:0) -> CO2 + Phosphatidylethanolamine (ditetradecanoyl, n-C14:0)  (cytosol)
   Genes: psd

22. Phosphatidylglycerol synthase (n-C14:0)
   CDP-1,2-ditetradecanoylglycerol + Glycerol 3-phosphate -> CMP C9H12N3O8P + H+ + Phosphatidylglycerophosphate (ditetradecanoyl, n-C14:0)  (cytosol)
   Genes: pgsA

23. Phosphatidylglycerol phosphate phosphatase (n-C14:0)
   H2O + Phosphatidylglycerophosphate (ditetradecanoyl, n-C14:0) -> Phosphatidylglycerol (ditetradecanoyl, n-C14:0) + Phosphate  (cytosol)
   Genes: pgpB or pgpA

24. Lysophospholipase L2 (acyltransferase, 2-acyl-glycerophosphoethanolamine, n-C14:0)
   2-Acyl-sn-glycero-3-phosphoethanolamine (n-C14:0) + Phosphatidylglycerol (ditetradecanoyl, n-C14:0) -> Acyl phosphatidylglycerol (n-C14:0) + Sn-Glycero-3-phosphoethanolamine  (cytosol)
   Genes: pldB

25. Lysophospholipase L2 (acyltransferase, 2-acyl-glycerophosphoglycerol, n-C14:0)
   2-Acyl-sn-glycero-3-phosphoglycerol (n-C14:0) + Phosphatidylglycerol (ditetradecanoyl, n-C14:0) -> Acyl phosphatidylglycerol (n-C14:0) + Glycerophosphoglycerol  (cytosol)
   Genes: pldB

26. Glycerophosphodiester phosphodiesterase (Glycerophosphoglycerol), EC 3.1.4.46
   Glycerophosphoglycerol + H2O -> Glycerol 3-phosphate + Glycerol + H+  (cytosol)
   Genes: ugpQ

27. Acyl-phosphate:glycerol-3-phosphate acyltransferase (C14:1)
   Glycerol 3-phosphate + Tetradecanoyl-phosphate (n-C14:1) -> 1-tetradec-7-enoyl-sn-glycerol 3-phosphate + H+ + Phosphate  (cytosol)
   Genes: plsY

28. 1-tetradec-7-enoyl-sn-glycerol 3-phosphate O-acyltransferase (n-C14:1), EC 2.3.1.51
   1-tetradec-7-enoyl-sn-glycerol 3-phosphate + Cis-tetradec-7-enoyl-[acyl-carrier protein] (n-C14:1) -> Acyl carrier protein + 1,2-ditetradec-7-enoyl-sn-glycerol 3-phosphate  (cytosol)
   Genes: plsC

29. CDP-diacylglycerol synthetase (n-C14:1), EC 2.7.7.41
   CTP C9H12N3O14P3 + H+ + 1,2-ditetradec-7-enoyl-sn-glycerol 3-phosphate -> CDP-1,2-ditetradec-7-enoylglycerol + Diphosphate  (cytosol)
   Genes: cdsA

30. CDP-Diacylglycerol pyrophostatase (n-C14:1), EC 3.6.1.26
   CDP-1,2-ditetradec-7-enoylglycerol + H2O -> CMP C9H12N3O8P + 2 H+ + 1,2-ditetradec-7-enoyl-sn-glycerol 3-phosphate  (cytosol)
   Genes: cdh

31. Phosphatidate phosphatase (n-C14:1)
   H2O + 1,2-ditetradec-7-enoyl-sn-glycerol 3-phosphate -> 1,2-Diacyl-sn-glycerol (ditetradec-7-enoyl, n-C14:1) + Phosphate  (cytosol)
   Genes: pgpB

32. Diacylglycerol kinase (n-C14:1)
   1,2-Diacyl-sn-glycerol (ditetradec-7-enoyl, n-C14:1) + ATP C10H12N5O13P3 -> ADP C10H12N5O10P2 + H+ + 1,2-ditetradec-7-enoyl-sn-glycerol 3-phosphate  (cytosol)
   Genes: dgkA

33. Phosphatidylserine syntase (n-C14:1)
   CDP-1,2-ditetradec-7-enoylglycerol + L-Serine -> CMP C9H12N3O8P + H+ + Phosphatidylserine (ditetradec-7-enoyl, n-C14:1)  (cytosol)
   Genes: pssA

34. Phosphatidylserine decarboxylase (n-C14:1)
   H+ + Phosphatidylserine (ditetradec-7-enoyl, n-C14:1) -> CO2 + Phosphatidylethanolamine (ditetradec-7-enoyl, n-C14:1)  (cytosol)
   Genes: psd

35. Phosphatidylglycerol synthase (n-C14:1)
   CDP-1,2-ditetradec-7-enoylglycerol + Glycerol 3-phosphate -> CMP C9H12N3O8P + H+ + Phosphatidylglycerophosphate (ditetradec-7-enoyl, n-C14:1)  (cytosol)
   Genes: pgsA

36. Phosphatidylglycerol phosphate phosphatase (n-C14:1)
   H2O + Phosphatidylglycerophosphate (ditetradec-7-enoyl, n-C14:1) -> Phosphatidylglycerol (ditetradec-7-enoyl, n-C14:1) + Phosphate  (cytosol)
   Genes: pgpB or pgpA

37. Lysophospholipase L2 (acyltransferase, 2-acyl-glycerophosphoethanolamine, n-C14:1)
   2-Acyl-sn-glycero-3-phosphoethanolamine (n-C14:1) + Phosphatidylglycerol (ditetradec-7-enoyl, n-C14:1) -> Acyl phosphatidylglycerol (n-C14:1) + Sn-Glycero-3-phosphoethanolamine  (cytosol)
   Genes: pldB

38. Lysophospholipase L2 (acyltransferase, 2-acyl-glycerophosphoglycerol, n-C14:1)
   2-Acyl-sn-glycero-3-phosphoglycerol (n-C14:1) + Phosphatidylglycerol (ditetradec-7-enoyl, n-C14:1) -> Acyl phosphatidylglycerol (n-C14:1) + Glycerophosphoglycerol  (cytosol)
   Genes: pldB

39. Acyl-phosphate:glycerol-3-phosphate acyltransferase (C16:0)
   Glycerol 3-phosphate + Hexadecanoyl-phosphate (n-C16:0) -> 1-hexadecanoyl-sn-glycerol 3-phosphate + H+ + Phosphate  (cytosol)
   Genes: plsY

40. 1-hexadecanoyl-sn-glycerol 3-phosphate O-acyltransferase (n-C16:0), EC 2.3.1.51
   1-hexadecanoyl-sn-glycerol 3-phosphate + Palmitoyl-ACP (n-C16:0ACP) -> Acyl carrier protein + 1,2-dihexadecanoyl-sn-glycerol 3-phosphate  (cytosol)
   Genes: plsC

41. CDP-diacylglycerol synthetase (n-C16:0), EC 2.7.7.41
   CTP C9H12N3O14P3 + H+ + 1,2-dihexadecanoyl-sn-glycerol 3-phosphate -> CDP-1,2-dihexadecanoylglycerol + Diphosphate  (cytosol)
   Genes: cdsA

42. CDP-Diacylglycerol pyrophostatase (n-C16:0), EC 3.6.1.26
   CDP-1,2-dihexadecanoylglycerol + H2O -> CMP C9H12N3O8P + 2 H+ + 1,2-dihexadecanoyl-sn-glycerol 3-phosphate  (cytosol)
   Genes: cdh

43. Phosphatidate phosphatase (n-C16:0), EC 3.1.3.4
   H2O + 1,2-dihexadecanoyl-sn-glycerol 3-phosphate -> 1,2-Diacyl-sn-glycerol (dihexadecanoyl, n-C16:0) + Phosphate  (cytosol)
   Genes: pgpB

44. Diacylglycerol kinase (n-C16:0), EC 2.7.1.107
   1,2-Diacyl-sn-glycerol (dihexadecanoyl, n-C16:0) + ATP C10H12N5O13P3 -> ADP C10H12N5O10P2 + H+ + 1,2-dihexadecanoyl-sn-glycerol 3-phosphate  (cytosol)
   Genes: dgkA

45. Phosphatidylserine syntase (n-C16:0), EC 2.7.8.8
   CDP-1,2-dihexadecanoylglycerol + L-Serine -> CMP C9H12N3O8P + H+ + Phosphatidylserine (dihexadecanoyl, n-C16:0)  (cytosol)
   Genes: pssA

46. Phosphatidylserine decarboxylase (n-C16:0), EC 4.1.1.65
   H+ + Phosphatidylserine (dihexadecanoyl, n-C16:0) -> CO2 + Phosphatidylethanolamine (dihexadecanoyl, n-C16:0)  (cytosol)
   Genes: psd

47. Phosphatidylglycerol synthase (n-C16:0), EC 2.7.8.5
   CDP-1,2-dihexadecanoylglycerol + Glycerol 3-phosphate -> CMP C9H12N3O8P + H+ + Phosphatidylglycerophosphate (dihexadecanoyl, n-C16:0)  (cytosol)
   Genes: pgsA

48. Phosphatidylglycerol phosphate phosphatase (n-C16:0), EC 3.1.3.27
   H2O + Phosphatidylglycerophosphate (dihexadecanoyl, n-C16:0) -> Phosphatidylglycerol (dihexadecanoyl, n-C16:0) + Phosphate  (cytosol)
   Genes: pgpA or pgpB

49. Lysophospholipase L2 (acyltransferase, 2-acyl-glycerophosphoethanolamine, n-C16:0)
   2-Acyl-sn-glycero-3-phosphoethanolamine (n-C16:0) + Phosphatidylglycerol (dihexadecanoyl, n-C16:0) -> Acyl phosphatidylglycerol (n-C16:0) + Sn-Glycero-3-phosphoethanolamine  (cytosol)
   Genes: pldB

50. Lysophospholipase L2 (acyltransferase, 2-acyl-glycerophosphoglycerol, n-C16:0)
   2-Acyl-sn-glycero-3-phosphoglycerol (n-C16:0) + Phosphatidylglycerol (dihexadecanoyl, n-C16:0) -> Acyl phosphatidylglycerol (n-C16:0) + Glycerophosphoglycerol  (cytosol)
   Genes: pldB

51. Acyl-phosphate:glycerol-3-phosphate acyltransferase (C16:1)
   Glycerol 3-phosphate + Hexadecanoyl-phosphate (n-C16:1) -> 1-hexadec-9-enoyl-sn-glycerol 3-phosphate + H+ + Phosphate  (cytosol)
   Genes: plsY

52. 1-hexadec-7-enoyl-sn-glycerol 3-phosphate O-acyltransferase (n-C16:1), EC 2.3.1.51
   1-hexadec-9-enoyl-sn-glycerol 3-phosphate + Cis-hexadec-9-enoyl-[acyl-carrier protein] (n-C16:1) -> Acyl carrier protein + 1,2-dihexadec-9-enoyl-sn-glycerol 3-phosphate  (cytosol)
   Genes: plsC

53. CDP-diacylglycerol synthetase (n-C16:1), EC 2.7.7.41
   CTP C9H12N3O14P3 + H+ + 1,2-dihexadec-9-enoyl-sn-glycerol 3-phosphate -> CDP-1,2-dihexadec-9-enoylglycerol + Diphosphate  (cytosol)
   Genes: cdsA

54. CDP-Diacylglycerol pyrophostatase (n-C16:1), EC 3.6.1.26
   CDP-1,2-dihexadec-9-enoylglycerol + H2O -> CMP C9H12N3O8P + 2 H+ + 1,2-dihexadec-9-enoyl-sn-glycerol 3-phosphate  (cytosol)
   Genes: cdh

55. Phosphatidate phosphatase (n-C16:1)
   H2O + 1,2-dihexadec-9-enoyl-sn-glycerol 3-phosphate -> 1,2-Diacyl-sn-glycerol (dihexadec-9-enoyl, n-C16:1) + Phosphate  (cytosol)
   Genes: pgpB

56. Diacylglycerol kinase (n-C16:1)
   1,2-Diacyl-sn-glycerol (dihexadec-9-enoyl, n-C16:1) + ATP C10H12N5O13P3 -> ADP C10H12N5O10P2 + H+ + 1,2-dihexadec-9-enoyl-sn-glycerol 3-phosphate  (cytosol)
   Genes: dgkA

57. Phosphatidylserine syntase (n-C16:1), EC 2.7.8.8
   CDP-1,2-dihexadec-9-enoylglycerol + L-Serine -> CMP C9H12N3O8P + H+ + Phosphatidylserine (dihexadec-9-enoyl, n-C16:1)  (cytosol)
   Genes: pssA

58. Phosphatidylserine decarboxylase (n-C16:1), EC 4.1.1.65
   H+ + Phosphatidylserine (dihexadec-9-enoyl, n-C16:1) -> CO2 + Phosphatidylethanolamine (dihexadec-9enoyl, n-C16:1)  (cytosol)
   Genes: psd

59. Cyclopropane fatty acid synthase (Phosphatidylethanolamine, n-C16:0), EC 2.1.1.79
   2 S-Adenosyl-L-methionine + Phosphatidylethanolamine (dihexadec-9enoyl, n-C16:1) -> 2 S-Adenosyl-L-homocysteine + Cyclopropane phosphatidylethanolamine (dihexadec-9,10-cyclo-anoyl, n-C16:0 cyclo) + 2 H+  (cytosol)
   Genes: cfa

60. Phosphatidylglycerol synthase (n-C16:1), EC 2.7.8.5
   CDP-1,2-dihexadec-9-enoylglycerol + Glycerol 3-phosphate -> CMP C9H12N3O8P + H+ + Phosphatidylglycerophosphate (dihexadec-9-enoyl, n-C16:1)  (cytosol)
   Genes: pgsA

61. Phosphatidylglycerol phosphate phosphatase (n-C16:1), EC 3.1.3.27
   H2O + Phosphatidylglycerophosphate (dihexadec-9-enoyl, n-C16:1) -> Phosphatidylglycerol (dihexadec-9-enoyl, n-C16:1) + Phosphate  (cytosol)
   Genes: pgpB or pgpA

62. Cyclopropane fatty acid synthase (Phosphatidylglycerol, n-C16:0), EC 2.1.1.79
   2 S-Adenosyl-L-methionine + Phosphatidylglycerol (dihexadec-9-enoyl, n-C16:1) -> 2 S-Adenosyl-L-homocysteine + Cyclopropane phosphatidylglycerol (dihexadec-9,10-cyclo-anoyl, n-C16:0 cyclo) + 2 H+  (cytosol)
   Genes: cfa

63. Lysophospholipase L2 (acyltransferase, 2-acyl-glycerophosphoethanolamine, n-C16:1)
   2-Acyl-sn-glycero-3-phosphoethanolamine (n-C16:1) + Phosphatidylglycerol (dihexadec-9-enoyl, n-C16:1) -> Acyl phosphatidylglycerol (n-C16:1) + Sn-Glycero-3-phosphoethanolamine  (cytosol)
   Genes: pldB

64. Lysophospholipase L2 (acyltransferase, 2-acyl-glycerophosphoglycerol, n-C16:1)
   2-Acyl-sn-glycero-3-phosphoglycerol (n-C16:1) + Phosphatidylglycerol (dihexadec-9-enoyl, n-C16:1) -> Acyl phosphatidylglycerol (n-C16:1) + Glycerophosphoglycerol  (cytosol)
   Genes: pldB

65. Acyl-phosphate:glycerol-3-phosphate acyltransferase (C18:0)
   Glycerol 3-phosphate + Octadecanoyl-phosphate (n-C18:0) -> 1-octadecanoyl-sn-glycerol 3-phosphate + H+ + Phosphate  (cytosol)
   Genes: plsY

66. 1-octadecanoyl-sn-glycerol 3-phosphate O-acyltransferase (n-C18:0), EC 2.3.1.51
   1-octadecanoyl-sn-glycerol 3-phosphate + Octadecanoyl-ACP (n-C18:0ACP) -> Acyl carrier protein + 1,2-dioctadecanoyl-sn-glycerol 3-phosphate  (cytosol)
   Genes: plsC

67. CDP-diacylglycerol synthetase (n-C18:0), EC 2.7.7.41
   CTP C9H12N3O14P3 + H+ + 1,2-dioctadecanoyl-sn-glycerol 3-phosphate -> CDP-1,2-dioctadecanoylglycerol + Diphosphate  (cytosol)
   Genes: cdsA

68. CDP-Diacylglycerol pyrophostatase (n-C18:0), EC 3.6.1.26
   CDP-1,2-dioctadecanoylglycerol + H2O -> CMP C9H12N3O8P + 2 H+ + 1,2-dioctadecanoyl-sn-glycerol 3-phosphate  (cytosol)
   Genes: cdh

69. Phosphatidate phosphatase (n-C18:0)
   H2O + 1,2-dioctadecanoyl-sn-glycerol 3-phosphate -> 1,2-Diacyl-sn-glycerol (dioctadecanoyl, n-C18:0) + Phosphate  (cytosol)
   Genes: pgpB

70. Diacylglycerol kinase (n-C18:0)
   1,2-Diacyl-sn-glycerol (dioctadecanoyl, n-C18:0) + ATP C10H12N5O13P3 -> ADP C10H12N5O10P2 + H+ + 1,2-dioctadecanoyl-sn-glycerol 3-phosphate  (cytosol)
   Genes: dgkA

71. Phosphatidylserine syntase (n-C18:0), EC 2.7.8.8
   CDP-1,2-dioctadecanoylglycerol + L-Serine -> CMP C9H12N3O8P + H+ + Phosphatidylserine (dioctadecanoyl, n-C18:0)  (cytosol)
   Genes: pssA

72. Phosphatidylserine decarboxylase (n-C18:0), EC 4.1.1.65
   H+ + Phosphatidylserine (dioctadecanoyl, n-C18:0) -> CO2 + Phosphatidylethanolamine (dioctadecanoyl, n-C18:0)  (cytosol)
   Genes: psd

73. Phosphatidylglycerol synthase (n-C18:0), EC 2.7.8.5
   CDP-1,2-dioctadecanoylglycerol + Glycerol 3-phosphate -> CMP C9H12N3O8P + H+ + Phosphatidylglycerophosphate (dioctadecanoyl, n-C18:0)  (cytosol)
   Genes: pgsA

74. Phosphatidylglycerol phosphate phosphatase (n-C18:0), EC 3.1.3.27
   H2O + Phosphatidylglycerophosphate (dioctadecanoyl, n-C18:0) -> Phosphatidylglycerol (dioctadecanoyl, n-C18:0) + Phosphate  (cytosol)
   Genes: pgpA or pgpB

75. Lysophospholipase L2 (acyltransferase, 2-acyl-glycerophosphoethanolamine, n-C18:0)
   2-Acyl-sn-glycero-3-phosphoethanolamine (n-C18:0) + Phosphatidylglycerol (dioctadecanoyl, n-C18:0) -> Acyl phosphatidylglycerol (n-C18:0) + Sn-Glycero-3-phosphoethanolamine  (cytosol)
   Genes: pldB

76. Lysophospholipase L2 (acyltransferase, 2-acyl-glycerophosphoglycerol, n-C18:0)
   2-Acyl-sn-glycero-3-phosphoglycerol (n-C18:0) + Phosphatidylglycerol (dioctadecanoyl, n-C18:0) -> Acyl phosphatidylglycerol (n-C18:0) + Glycerophosphoglycerol  (cytosol)
   Genes: pldB

77. Acyl-phosphate:glycerol-3-phosphate acyltransferase (C18:1)
   Glycerol 3-phosphate + Octadecanoyl-phosphate (n-C18:1) -> 1-octadec-11-enoyl-sn-glycerol 3-phosphate + H+ + Phosphate  (cytosol)
   Genes: plsY

78. 1-octadec-7-enoyl-sn-glycerol 3-phosphate O-acyltransferase (n-C18:1), EC 2.3.1.51
   1-octadec-11-enoyl-sn-glycerol 3-phosphate + Cis-octadec-11-enoyl-[acyl-carrier protein] (n-C18:1) -> Acyl carrier protein + 1,2-dioctadec-11-enoyl-sn-glycerol 3-phosphate  (cytosol)
   Genes: plsC

79. CDP-diacylglycerol synthetase (n-C18:1), EC 2.7.7.41
   CTP C9H12N3O14P3 + H+ + 1,2-dioctadec-11-enoyl-sn-glycerol 3-phosphate -> CDP-1,2-dioctadec-11-enoylglycerol + Diphosphate  (cytosol)
   Genes: cdsA

80. CDP-Diacylglycerol pyrophostatase (n-C18:1), EC 3.6.1.26
   CDP-1,2-dioctadec-11-enoylglycerol + H2O -> CMP C9H12N3O8P + 2 H+ + 1,2-dioctadec-11-enoyl-sn-glycerol 3-phosphate  (cytosol)
   Genes: cdh

81. Phosphatidate phosphatase (n-C18:1)
   H2O + 1,2-dioctadec-11-enoyl-sn-glycerol 3-phosphate -> 1,2-Diacyl-sn-glycerol (dioctadec-11-enoyl, n-C18:1) + Phosphate  (cytosol)
   Genes: pgpB

82. Diacylglycerol kinase (n-C18:1)
   1,2-Diacyl-sn-glycerol (dioctadec-11-enoyl, n-C18:1) + ATP C10H12N5O13P3 -> ADP C10H12N5O10P2 + H+ + 1,2-dioctadec-11-enoyl-sn-glycerol 3-phosphate  (cytosol)
   Genes: dgkA

83. Phosphatidylserine syntase (n-C18:1), EC 2.7.8.8
   CDP-1,2-dioctadec-11-enoylglycerol + L-Serine -> CMP C9H12N3O8P + H+ + Phosphatidylserine (dioctadec-11-enoyl, n-C18:1)  (cytosol)
   Genes: pssA

84. Phosphatidylserine decarboxylase (n-C18:1), EC 4.1.1.65
   H+ + Phosphatidylserine (dioctadec-11-enoyl, n-C18:1) -> CO2 + Phosphatidylethanolamine (dioctadec-11-enoyl, n-C18:1)  (cytosol)
   Genes: psd

85. Cyclopropane fatty acid synthase (Phosphatidylethanolamine, n-C18:0), EC 2.1.1.79
   2 S-Adenosyl-L-methionine + Phosphatidylethanolamine (dioctadec-11-enoyl, n-C18:1) -> 2 S-Adenosyl-L-homocysteine + Cyclopropane phosphatidylethanolamine (dioctadec-11,12-cyclo-anoyl, n-C18:0 cyclo) + 2 H+  (cytosol)
   Genes: cfa

86. Phosphatidylglycerol synthase (n-C18:1), EC 2.7.8.5
   CDP-1,2-dioctadec-11-enoylglycerol + Glycerol 3-phosphate -> CMP C9H12N3O8P + H+ + Phosphatidylglycerophosphate (dioctadec-11-enoyl, n-C18:1)  (cytosol)
   Genes: pgsA

87. Phosphatidylglycerol phosphate phosphatase (n-C18:1), EC 3.1.3.27
   H2O + Phosphatidylglycerophosphate (dioctadec-11-enoyl, n-C18:1) -> Phosphatidylglycerol (dioctadec-11-enoyl, n-C18:1) + Phosphate  (cytosol)
   Genes: pgpB or pgpA

88. Cyclopropane fatty acid synthase (Phosphatidylglycerol, n-C18:0), EC 2.1.1.79
   2 S-Adenosyl-L-methionine + Phosphatidylglycerol (dioctadec-11-enoyl, n-C18:1) -> 2 S-Adenosyl-L-homocysteine + Cyclopropane phosphatidylglycerol (dioctadec-11,12-cyclo-anoyl, n-C18:0 cyclo) + 2 H+  (cytosol)
   Genes: cfa

89. Lysophospholipase L2 (acyltransferase, 2-acyl-glycerophosphoethanolamine, n-C18:1)
   2-Acyl-sn-glycero-3-phosphoethanolamine (n-C18:1) + Phosphatidylglycerol (dioctadec-11-enoyl, n-C18:1) -> Acyl phosphatidylglycerol (n-C18:1) + Sn-Glycero-3-phosphoethanolamine  (cytosol)
   Genes: pldB

90. Lysophospholipase L2 (acyltransferase, 2-acyl-glycerophosphoglycerol, n-C18:1)
   2-Acyl-sn-glycero-3-phosphoglycerol (n-C18:1) + Phosphatidylglycerol (dioctadec-11-enoyl, n-C18:1) -> Acyl phosphatidylglycerol (n-C18:1) + Glycerophosphoglycerol  (cytosol)
   Genes: pldB

91. Glycerol-3-phosphate acyltransferase (C12:0), EC 2.3.1.15
   Dodecanoyl-ACP (n-C12:0ACP) + Glycerol 3-phosphate -> 1-dodecanoyl-sn-glycerol 3-phosphate + Acyl carrier protein  (cytosol)
   Genes: acpP and plsB

92. Glycerol-3-phosphate acyltransferase (C14:0), EC 2.3.1.15
   Glycerol 3-phosphate + Myristoyl-ACP (n-C14:0ACP) -> 1-tetradecanoyl-sn-glycerol 3-phosphate + Acyl carrier protein  (cytosol)
   Genes: acpP and plsB

93. Glycerol-3-phosphate acyltransferase (C14:1), EC 2.3.1.15
   Glycerol 3-phosphate + Cis-tetradec-7-enoyl-[acyl-carrier protein] (n-C14:1) -> 1-tetradec-7-enoyl-sn-glycerol 3-phosphate + Acyl carrier protein  (cytosol)
   Genes: acpP and plsB

94. Glycerol-3-phosphate acyltransferase (C16:0), EC 2.3.1.15
   Glycerol 3-phosphate + Palmitoyl-ACP (n-C16:0ACP) -> 1-hexadecanoyl-sn-glycerol 3-phosphate + Acyl carrier protein  (cytosol)
   Genes: acpP and plsB

95. Glycerol-3-phosphate acyltransferase (C16:1), EC 2.3.1.15
   Glycerol 3-phosphate + Cis-hexadec-9-enoyl-[acyl-carrier protein] (n-C16:1) -> 1-hexadec-9-enoyl-sn-glycerol 3-phosphate + Acyl carrier protein  (cytosol)
   Genes: acpP and plsB

96. Glycerol-3-phosphate acyltransferase (C18:0), EC 2.3.1.15
   Glycerol 3-phosphate + Octadecanoyl-ACP (n-C18:0ACP) -> 1-octadecanoyl-sn-glycerol 3-phosphate + Acyl carrier protein  (cytosol)
   Genes: acpP and plsB

97. Glycerol-3-phosphate acyltransferase (C18:1), EC 2.3.1.15
   Glycerol 3-phosphate + Cis-octadec-11-enoyl-[acyl-carrier protein] (n-C18:1) -> 1-octadec-11-enoyl-sn-glycerol 3-phosphate + Acyl carrier protein  (cytosol)
   Genes: acpP and plsB

98. Lysophospholipase L2 (acyltransferase, 2-acyl-glycerophosphoglycerol, n-C12:0)
   2-Acyl-sn-glycero-3-phosphoglycerol (n-C12:0) + Phosphatidylglycerol (didodecanoyl, n-C12:0) -> Acyl phosphatidylglycerol (n-C12:0) + Glycerophosphoglycerol  (cytosol)
   Genes: pldB

99. Glycerophosphodiester phosphodiesterase (Glycerophosphoserine), EC 3.1.4.46
   Glycerophosphoserine + H2O -> Glycerol 3-phosphate + H+ + L-Serine  (cytosol)
   Genes: ugpQ

100. Glycerophosphodiester phosphodiesterase (Glycerophosphoinositol), EC 3.1.4.44
   Sn-Glycero-3-phospho-1-inositol + H2O -> Glycerol 3-phosphate + H+ + Myo-Inositol  (cytosol)
   Genes: ugpQ

101. Acyl-(acyl carrier protein):phosphate acyltransferase (C12:0)
   Dodecanoyl-ACP (n-C12:0ACP) + H+ + Phosphate -> Acyl carrier protein + Dodecanoly-phosphate (n-C12:0)  (cytosol)
   Genes: acpP and plsX

102. Acylphosphatase (C12:0)
   Dodecanoly-phosphate (n-C12:0) + H2O -> Dodecanoate (n-C12:0) + 2 H+ + Phosphate  (cytosol)
   Genes: yccX

103. 2-acyl-glycerophospho-ethanolamine acyltransferase (n-C12:0)
   2-Acyl-sn-glycero-3-phosphoethanolamine (n-C12:0) + ATP C10H12N5O13P3 + Dodecanoate (n-C12:0) -> AMP C10H12N5O7P + Phosphatidylethanolamine (didodecanoyl, n-C12:0) + Diphosphate  (cytosol)
   Genes: aas

104. 2-acyl-glycerophospho-glycerol acyltransferase (n-C12:0)
   2-Acyl-sn-glycero-3-phosphoglycerol (n-C12:0) + ATP C10H12N5O13P3 + Dodecanoate (n-C12:0) -> AMP C10H12N5O7P + Phosphatidylglycerol (didodecanoyl, n-C12:0) + Diphosphate  (cytosol)
   Genes: aas

105. Acyl-(acyl carrier protein):phosphate acyltransferase (C14:0)
   H+ + Myristoyl-ACP (n-C14:0ACP) + Phosphate -> Acyl carrier protein + Tetradecanoyl-phosphate (n-C14:0)  (cytosol)
   Genes: acpP and plsX

106. Acylphosphatase (C14:0)
   H2O + Tetradecanoyl-phosphate (n-C14:0) -> 2 H+ + Phosphate + Tetradecanoate (n-C14:0)  (cytosol)
   Genes: yccX

107. 2-acyl-glycerophospho-ethanolamine acyltransferase (n-C14:0)
   2-Acyl-sn-glycero-3-phosphoethanolamine (n-C14:0) + ATP C10H12N5O13P3 + Tetradecanoate (n-C14:0) -> AMP C10H12N5O7P + Phosphatidylethanolamine (ditetradecanoyl, n-C14:0) + Diphosphate  (cytosol)
   Genes: aas

108. 2-acyl-glycerophospho-glycerol acyltransferase (n-C14:0)
   2-Acyl-sn-glycero-3-phosphoglycerol (n-C14:0) + ATP C10H12N5O13P3 + Tetradecanoate (n-C14:0) -> AMP C10H12N5O7P + Phosphatidylglycerol (ditetradecanoyl, n-C14:0) + Diphosphate  (cytosol)
   Genes: aas

109. Acyl-(acyl carrier protein):phosphate acyltransferase (C14:1)
   H+ + Phosphate + Cis-tetradec-7-enoyl-[acyl-carrier protein] (n-C14:1) -> Acyl carrier protein + Tetradecanoyl-phosphate (n-C14:1)  (cytosol)
   Genes: acpP and plsX

110. Acylphosphatase (C14:1)
   H2O + Tetradecanoyl-phosphate (n-C14:1) -> 2 H+ + Phosphate + Tetradecenoate (n-C14:1)  (cytosol)
   Genes: yccX

111. 2-acyl-glycerophospho-ethanolamine acyltransferase (n-C14:1)
   2-Acyl-sn-glycero-3-phosphoethanolamine (n-C14:1) + ATP C10H12N5O13P3 + Tetradecenoate (n-C14:1) -> AMP C10H12N5O7P + Phosphatidylethanolamine (ditetradec-7-enoyl, n-C14:1) + Diphosphate  (cytosol)
   Genes: aas

112. 2-acyl-glycerophospho-glycerol acyltransferase (n-C14:1)
   2-Acyl-sn-glycero-3-phosphoglycerol (n-C14:1) + ATP C10H12N5O13P3 + Tetradecenoate (n-C14:1) -> AMP C10H12N5O7P + Phosphatidylglycerol (ditetradec-7-enoyl, n-C14:1) + Diphosphate  (cytosol)
   Genes: aas

113. Acyl-(acyl carrier protein):phosphate acyltransferase (C16:0)
   H+ + Palmitoyl-ACP (n-C16:0ACP) + Phosphate -> Acyl carrier protein + Hexadecanoyl-phosphate (n-C16:0)  (cytosol)
   Genes: acpP and plsX

114. Acylphosphatase (C16:0)
   H2O + Hexadecanoyl-phosphate (n-C16:0) -> 2 H+ + Hexadecanoate (n-C16:0) + Phosphate  (cytosol)
   Genes: yccX

115. 2-acyl-glycerophospho-ethanolamine acyltransferase (n-C16:0), EC 2.3.1.40
   2-Acyl-sn-glycero-3-phosphoethanolamine (n-C16:0) + ATP C10H12N5O13P3 + Hexadecanoate (n-C16:0) -> AMP C10H12N5O7P + Phosphatidylethanolamine (dihexadecanoyl, n-C16:0) + Diphosphate  (cytosol)
   Genes: aas

116. 2-acyl-glycerophospho-glycerol acyltransferase (n-C16:0)
   2-Acyl-sn-glycero-3-phosphoglycerol (n-C16:0) + ATP C10H12N5O13P3 + Hexadecanoate (n-C16:0) -> AMP C10H12N5O7P + Phosphatidylglycerol (dihexadecanoyl, n-C16:0) + Diphosphate  (cytosol)
   Genes: aas

117. Acyl-(acyl carrier protein):phosphate acyltransferase (C16:1)
   H+ + Cis-hexadec-9-enoyl-[acyl-carrier protein] (n-C16:1) + Phosphate -> Acyl carrier protein + Hexadecanoyl-phosphate (n-C16:1)  (cytosol)
   Genes: acpP and plsX

118. Acylphosphatase (C16:1)
   H2O + Hexadecanoyl-phosphate (n-C16:1) -> 2 H+ + Hexadecenoate (n-C16:1) + Phosphate  (cytosol)
   Genes: yccX

119. 2-acyl-glycerophospho-ethanolamine acyltransferase (n-C16:1)
   2-Acyl-sn-glycero-3-phosphoethanolamine (n-C16:1) + ATP C10H12N5O13P3 + Hexadecenoate (n-C16:1) -> AMP C10H12N5O7P + Phosphatidylethanolamine (dihexadec-9enoyl, n-C16:1) + Diphosphate  (cytosol)
   Genes: aas

120. 2-acyl-glycerophospho-glycerol acyltransferase (n-C16:1)
   2-Acyl-sn-glycero-3-phosphoglycerol (n-C16:1) + ATP C10H12N5O13P3 + Hexadecenoate (n-C16:1) -> AMP C10H12N5O7P + Phosphatidylglycerol (dihexadec-9-enoyl, n-C16:1) + Diphosphate  (cytosol)
   Genes: aas

121. Acyl-(acyl carrier protein):phosphate acyltransferase (C18:0)
   H+ + Octadecanoyl-ACP (n-C18:0ACP) + Phosphate -> Acyl carrier protein + Octadecanoyl-phosphate (n-C18:0)  (cytosol)
   Genes: acpP and plsX

122. Acylphosphatase (C18:0)
   H2O + Octadecanoyl-phosphate (n-C18:0) -> 2 H+ + Octadecanoate (n-C18:0) + Phosphate  (cytosol)
   Genes: yccX

123. 2-acyl-glycerophospho-ethanolamine acyltransferase (n-C18:0), EC 2.3.1.40
   2-Acyl-sn-glycero-3-phosphoethanolamine (n-C18:0) + ATP C10H12N5O13P3 + Octadecanoate (n-C18:0) -> AMP C10H12N5O7P + Phosphatidylethanolamine (dioctadecanoyl, n-C18:0) + Diphosphate  (cytosol)
   Genes: aas

Subsystem: Glycerophospholipid metabolism